Equation: a 2,3-saturated meromycolyl-[ACP] + NAD(+) = a trans-Delta(2)-meromycolyl-[ACP] + NADH + H(+)
Left side:
- a 2,3-saturated meromycolyl-[ACP]: GENERIC:14981; reactive part O-(S-2,3-saturated meromycolylpantetheine-4'-phosphoryl)serine residue (CHEBI:142233)
- NAD(+) [NAD(1−)]: CHEBI:57540; formula C21H26N7O14P2, charge -1; SMILES NC(=O)c1ccc[n+]([C@@H]2O[C@H](COP(=O)([O-])OP(=O)([O-])OC[C@H]3O[C@@H](n4cnc5c(N)ncnc54)[C@H](O)[C@@H]3O)[C@@H](O)[C@H]2O)c1
Right side:
- a trans-Delta(2)-meromycolyl-[ACP]: GENERIC:14982; reactive part O-[S-(2E)-Delta(2)-meromycolylpantetheine-4'-phosphoryl]-L-serine residue (CHEBI:142234)
- NADH [NADH(2−)]: CHEBI:57945; formula C21H27N7O14P2, charge -2; SMILES NC(=O)C1=CN([C@@H]2O[C@H](COP(=O)([O-])OP(=O)([O-])OC[C@H]3O[C@@H](n4cnc5c(N)ncnc54)[C@H](O)[C@@H]3O)[C@@H](O)[C@H]2O)C=CC1
- H(+) [hydron]: CHEBI:15378; formula H, charge 1; SMILES [H+]
Reaction SMILES (left to right): *CCC(=O)SCCNC(=O)CCNC(=O)[C@H](O)C(C)(C)COP(=O)([O-])OC[C@H](N*)C(*)=O.NC(=O)C1=CC=C[N+]([C@@H]2O[C@H](COP(=O)([O-])OP(=O)([O-])OC[C@H]3O[C@@H](N4C=NC5=C4N=CN=C5N)[C@H](O)[C@@H]3O)[C@@H](O)[C@H]2O)=C1>>*/C=C/C(=O)SCCNC(=O)CCNC(=O)[C@H](O)C(C)(C)COP(=O)([O-])OC[C@H](N*)C(*)=O.NC(=O)C1=CN([C@@H]2O[C@H](COP(=O)([O-])OP(=O)([O-])OC[C@H]3O[C@@H](N4C=NC5=C4N=CN=C5N)[C@H](O)[C@@H]3O)[C@@H](O)[C@H]2O)C=CC1.[H+]
Status: approved, chemically balanced.

Literature: PMID:10869086, PMID:18552191, PMID:10708367, PMID:7599116, PMID:10336454

Enzyme classification: EC 1.3.1.118, meromycolic acid enoyl-[acyl-carrier-protein] reductase
Cross-references: MetaCyc RXN-18468
Rhea entry RHEA:57740.
